Type: protein
Organism: Homo sapiens

Targets:
- [this protein] is a component of CKM complex (complex). PMID 23563140
- [this protein] is a component of CyclinC/CDK19 (complex). PMID 25344755
- [this protein] is a component of CyclinC/CDK3 (complex). PMID 25344755
- [this protein] down-regulates NOTCH (protein family) by phosphorylation. PMID 15546612
- [this protein] down-regulates NOTCH1 by phosphorylation. PMID 15546612
- [this protein] increases the expression of HES1 by transcriptional regulation (indirect). PMID 15546612

Regulator: CCNC
Identifier: P24863
Protein name: Cyclin-C